SNRPB2: pathway-derived functional interactions
Reactome functional interaction network. Organism: Homo sapiens.

- SNRPB2 acts on [catalysis, same complex, shared input] ACIN1, AQR, BCAS2, BUD13, BUD31, C9ORF78, CACTIN, CASC3, CCDC12, CDC5L, CRNKL1, CTNNBL1, CWC15, CWC22, CWC25, CWC27, CWF19L2, DDX41, DHX16, DHX35, DHX38, DHX8, EIF4A3, FAM32A, FAM50A, GCFC2, GPATCH1, GPKOW, HSPA8, ISY1, LENG1, MAGOH, MAGOHB, MFAP1, NKAP, NSRP1, PLRG1, PNN, PPIE, PPIG, PPIL1, PPIL2, PPIL3, PPIL4, PPWD1, PRCC, PRKRIP1, PRPF18, PRPF19, PRPF38A, RBM22, RBM8A, RBMX2, RNF113A, RNPS1, SAP18, SDE2, SLU7, SNIP1, SNW1, STEEP1, SYF2, TFIP11, UBL5, UPF3B, WBP4, WDR70, XAB2, YJU2, ZMAT2, ZNF830.
- SNRPB2 acts on and is acted on by [catalysis, same complex, shared input] DHX15, PQBP1, WBP11.
- SNRPB2 is acted on by [activation, catalysis, same complex, shared input] U2AF2.
- SNRPB2 is acted on by [activation] DKFZP313J1712.
- SNRPB2 is acted on by [catalysis, same complex, shared input] DDX5, DHX9, FUS, GTF2F1, GTF2F2, HNRNPA1, HNRNPA2B1, HNRNPA3, HNRNPC, HNRNPD, HNRNPF, HNRNPH1, HNRNPH2, HNRNPK, HNRNPL, HNRNPM, HNRNPR, HNRNPU, HTATSF1, NCBP1, NCBP2, PCBP1, PCBP2, POLR2A, POLR2B, POLR2C, POLR2D, POLR2E, POLR2F, POLR2G, POLR2H, POLR2I, POLR2J, POLR2K, POLR2L, PRPF40A, PTBP1, RBM10, RBM25, RBM39, RBMX, SNRNP70, SNRPA, SNRPB, SNRPC, SNRPD1, SNRPD2, SNRPD3, SNRPE, SNRPF, SNRPG, SRRM2, SRRT, SRSF1, SRSF10, SRSF11, SRSF12, SRSF2, SRSF3, SRSF4, SRSF5, SRSF6, SRSF7, SRSF8, SRSF9, SUGP1, TRA2B, U2AF1, U2AF1L4, YBX1.
- SNRPB2 is acted on by [catalysis, shared input] LUC7L3, RBM7, SF1.
- SNRPB2 is functionally linked, without direction, to [same complex, shared input] ALYREF, CCAR1, CDC40, DDX23, DDX39B, DNAJC8, EFTUD2, IK, LSM2, LSM3, LSM4, LSM5, LSM6, LSM7, LSM8, MTREX, PPIH, PPP1R8, PRP4K, PRPF3, PRPF31, PRPF4, PRPF6, PRPF8, RBM42, RBM5, SART1, SMU1, SNRNP200, SNRNP27, SNRNP40, SNU13, SRRM1, TCERG1, TXNL4A, USP39.
- SNRPB2 is functionally linked, without direction, to [same complex] CD2BP2, CHERP, CLP1, CPSF1, CPSF2, CPSF3, CPSF4, CPSF6, CPSF7, CSTF1, CSTF2, CSTF2T, CSTF3, DDX42, DDX46, ELAVL1, ELAVL2, FIP1L1, HNRNPA0, HNRNPUL1, NUDT21, PABPN1, PAPOLA, PCF11, PHF5A, PUF60, RBM17, SF3A1, SF3A2, SF3A3, SF3B1, SF3B2, SF3B3, SF3B4, SF3B5, SF3B6, SMNDC1, SNRPA1, SNRPN, SYMPK, U2SURP, WDR33.